Disease: Congenital myasthenic syndrome
KEGG disease H00770
Category: Nervous system disease

Congenital myasthenic syndromes (CMS) are a heterogenous group of genetic disorders caused by mutations in several proteins that compose the neuromuscular junction (NMJ) apparatus on which synaptic formation and function depend. The majority are recessively inherited. The disorders of the NMJ cause weakness and fatigue.

Genes:
* (CMS1A/1B) CHRNA1 (cholinergic receptor nicotinic alpha 1 subunit)
* (CMS2A/2C) CHRNB1 (cholinergic receptor nicotinic beta 1 subunit)
* (CMS3A/3B/3C) CHRND (cholinergic receptor nicotinic delta subunit)
* (CMS4A/4B/4C) CHRNE (cholinergic receptor nicotinic epsilon subunit)
* (CMS5) COLQ (collagen like tail subunit of asymmetric acetylcholinesterase)
* (CMS6) CHAT (choline O-acetyltransferase)
* (CMS7A/7B) SYT2 (synaptotagmin 2)
* (CMS8) AGRN (agrin)
* (CMS9) MUSK (muscle associated receptor tyrosine kinase)
* (CMS10) DOK7 (docking protein 7)
* (CMS11) RAPSN (receptor associated protein of the synapse)
* (CMS12) GFPT1 (glutamine--fructose-6-phosphate transaminase 1)
* (CMS13) DPAGT1 (dolichyl-phosphate N-acetylglucosaminephosphotransferase 1)
* (CMS14) ALG2 (ALG2 alpha-1,3/1,6-mannosyltransferase)
* (CMS15) ALG14 (ALG14 UDP-N-acetylglucosaminyltransferase subunit)
* (CMS16) SCN4A (sodium voltage-gated channel alpha subunit 4)
* (CMS17) LRP4 (LDL receptor related protein 4)
* (CMS19) COL13A1 (collagen type XIII alpha 1 chain)
* (CMS20) SLC5A7 (solute carrier family 5 member 7)
* (CMS21) SLC18A3 (solute carrier family 18 member A3)
* (CMS22) PREPL (prolyl endopeptidase like)
* (CMS23) SLC25A1 (solute carrier family 25 member 1)
* (CMS24) MYO9A (myosin IXA)
* (CMS25) VAMP1 (vesicle associated membrane protein 1)

Pathways:
* Cytoskeleton in muscle cells (hsa04820)
* Cholinergic synapse (hsa04725)
* Neuroactive ligand signaling (hsa04082)
* Neuroactive ligand-receptor interaction (hsa04080)
* N-Glycan biosynthesis (hsa00510)
* Synaptic vesicle cycle (hsa04721)
* Various types of N-glycan biosynthesis (hsa00513)

Networks:
* Cytoskeleton in muscle cells (nt06539)
* Neuroactive ligand signaling (nt06544)

Classification:
* Human diseases in ICD-11 classification > 08 Diseases of the nervous system > Diseases of neuromuscular junction or muscle > Myasthenia gravis or certain specified neuromuscular junction disorders > 8C61  Congenital myasthenic syndromes
* Pathway-based classification of diseases > Signal transduction > nt06544  Neuroactive ligand signaling
* Pathway-based classification of diseases > Cellular processes > nt06539  Cytoskeleton in muscle cells

Cross-references:
* ICD-11: 8C61
* MeSH: D020294
* OMIM: 601462 608930 616313 616314 616321 616322 616323 605809 616324 608931 603034 254210 616040 619461 615120 616325 254300 616326 610542 614750 616228 616227 614198 616304 616720 617143 617239 616224 618197 618198 618323

References:
* Argov Z. Management of myasthenic conditions: nonimmune issues. Curr Opin Neurol 22:493-7 (2009) doi:10.1097/WCO.0b013e32832f15fa
* Spillane J et al. Myasthenia and related disorders of the neuromuscular junction. J Neurol Neurosurg Psychiatry 81:850-7 (2010) doi:10.1136/jnnp.2008.169367
* Engel AG et al. New mutations in acetylcholine receptor subunit genes reveal heterogeneity in the slow-channel congenital myasthenic syndrome. Hum Mol Genet 5:1217-27 (1996) PMID:8872460 [CMS1A CMS2A CMS4A]
* Wang HL et al. Acetylcholine receptor M3 domain: stereochemical and volume contributions to channel gating. Nat Neurosci 2:226-33 (1999) PMID:10195214 [CMS1B]
* Quiram PA et al. Mutation causing congenital myasthenia reveals acetylcholine receptor beta/delta subunit interaction essential for assembly. J Clin Invest 104:1403-10 (1999) PMID:10562302 [CMS2C]
* Gomez CM et al. Novel delta subunit mutation in slow-channel syndrome causes severe weakness by novel mechanisms. Ann Neurol 51:102-12 (2002) PMID:11782989 [CMS3A]
* Brownlow S et al. Acetylcholine receptor delta subunit mutations underlie a fast-channel myasthenic syndrome and arthrogryposis multiplex congenita. J Clin Invest 108:125-30 (2001) PMID:11435464 [CMS3B]
* Muller JS et al. CHRND mutation causes a congenital myasthenic syndrome by impairing co-clustering of the acetylcholine receptor with rapsyn. Brain 129:2784-93 (2006) PMID:16916845 [CMS3C]
* Ohno K et al. Congenital myasthenic syndrome caused by decreased agonist binding affinity due to a mutation in the acetylcholine receptor epsilon subunit. Neuron 17:157-70 (1996) PMID:8755487 [CMS4B]
* Engel AG et al. End-plate acetylcholine receptor deficiency due to nonsense mutations in the epsilon subunit. Ann Neurol 40:810-7 (1996) PMID:8957026 [CMS4C]
* Ohno K et al. Human endplate acetylcholinesterase deficiency caused by mutations in the collagen-like tail subunit (ColQ) of the asymmetric enzyme. Proc Natl Acad Sci U S A 95:9654-9 (1998) PMID:9689136 [CMS5]
* Ohno K et al. Choline acetyltransferase mutations cause myasthenic syndrome associated with episodic apnea in humans. Proc Natl Acad Sci U S A 98:2017-22 (2001) PMID:11172068 [CMS6]
* Herrmann DN et al. Synaptotagmin 2 mutations cause an autosomal-dominant form of lambert-eaton myasthenic syndrome and nonprogressive motor neuropathy. Am J Hum Genet 95:332-9 (2014) PMID:25192047 [CMS7A]
* Maselli RA et al. Recessive congenital myasthenic syndrome caused by a homozygous mutation in SYT2 altering a highly conserved C-terminal amino acid sequence. Am J Med Genet A 182:1744-1749 (2020) PMID:32250532 [CMS7B]
* Huze C et al. Identification of an agrin mutation that causes congenital myasthenia and affects synapse function. Am J Hum Genet 85:155-67 (2009) PMID:19631309 [CMS8]
* Chevessier F et al. MUSK, a new target for mutations causing congenital myasthenic syndrome. Hum Mol Genet 13:3229-40 (2004) PMID:15496425 [CMS9]
* Beeson D et al. Dok-7 mutations underlie a neuromuscular junction synaptopathy. Science 313:1975-8 (2006) PMID:16917026 [CMS10]
* Ohno K et al. Rapsyn mutations in humans cause endplate acetylcholine-receptor deficiency and myasthenic syndrome. Am J Hum Genet 70:875-85 (2002) PMID:11791205 [CMS11]
* Senderek J et al. Hexosamine biosynthetic pathway mutations cause neuromuscular transmission defect. Am J Hum Genet 88:162-72 (2011) PMID:21310273 [CMS12]
* Belaya K et al. Mutations in DPAGT1 cause a limb-girdle congenital myasthenic syndrome with tubular aggregates. Am J Hum Genet 91:193-201 (2012) PMID:22742743 [CMS13]
* Cossins J et al. Congenital myasthenic syndromes due to mutations in ALG2 and ALG14. Brain 136:944-56 (2013) PMID:23404334 [CMS14 CMS15]
* Tsujino A et al. Myasthenic syndrome caused by mutation of the SCN4A sodium channel. Proc Natl Acad Sci U S A 100:7377-82 (2003) PMID:12766226 [CMS16]
* Ohkawara B et al. LRP4 third beta-propeller domain mutations cause novel congenital myasthenia by compromising agrin-mediated MuSK signaling in a position-specific manner. Hum Mol Genet 23:1856-68 (2014) PMID:24234652 [CMS17]
* Shen XM et al. Mutant SNAP25B causes myasthenia, cortical hyperexcitability, ataxia, and intellectual disability. Neurology 83:2247-55 (2014) PMID:25381298 [CMS18]
* Logan CV et al. Congenital Myasthenic Syndrome Type 19 Is Caused by Mutations in COL13A1, Encoding the Atypical Non-fibrillar Collagen Type XIII alpha1 Chain. Am J Hum Genet 97:878-85 (2015) PMID:26626625 [CMS19]
* Bauche S et al. Impaired Presynaptic High-Affinity Choline Transporter Causes a Congenital Myasthenic Syndrome with Episodic Apnea. Am J Hum Genet 99:753-761 (2016) PMID:27569547 [CMS20]
* O'Grady GL et al. Variants in SLC18A3, vesicular acetylcholine transporter, cause congenital myasthenic syndrome. Neurology 87:1442-1448 (2016) PMID:27590285 [CMS21]
* Regal L et al. PREPL deficiency with or without cystinuria causes a novel myasthenic syndrome. Neurology 82:1254-60 (2014) PMID:24610330 [CMS22]
* Chaouch A et al. Mutations in the Mitochondrial Citrate Carrier SLC25A1 are Associated with Impaired Neuromuscular Transmission. J Neuromuscul Dis 1:75-90 (2014) PMID:26870663 [CMS23]
* O'Connor E et al. Identification of mutations in the MYO9A gene in patients with congenital myasthenic syndrome. Brain 139:2143-53 (2016) PMID:27259756 [CMS24]
* Salpietro V et al. Homozygous mutations in VAMP1 cause a presynaptic congenital myasthenic syndrome. Ann Neurol 81:597-603 (2017) PMID:28253535 [CMS25]
